A KEGG ortholog group

[Functional classification]
* KEGG Orthology (KO) > Not Included in Pathway or Brite > Unclassified: metabolism > Enzymes with EC numbers
* Enzymes > 2. Transferases > 2.5  Transferring alkyl or aryl groups, other than methyl groups > 2.5.1  Transferring alkyl or aryl groups, other than methyl groups (only sub-subclass identified to date) > 2.5.1.94  this ortholog

Name of this ortholog: adenosyl-chloride synthase
KEGG ortholog K21153
Symbol: salL
EC: 2.5.1.94

[References]
* Eustaquio AS et al. Discovery and characterization of a marine bacterial SAM-dependent chlorinase. Nat Chem Biol 4:69-74 (2008) doi:10.1038/nchembio.2007.56
